11-hydroxy-delta(9)-tetrahydrocannabinol
Mus musculus, Comparative Toxicogenomics Database, MeSH C001427

Interactions in context:
- [FABP1 protein affects the transport of Dronabinol] which affects the abundance of 11-hydroxy-delta(9)-tetrahydrocannabinol (PMID 30232874)

Effects on cell and tissue processes:
- [Dronabinol affects lipid metabolic process] which results in increased abundance of 11-hydroxy-delta(9)-tetrahydrocannabinol, in Hippocampus (PMID 29408467)
- [Dronabinol affects lipid metabolic process] which results in increased abundance of 11-hydroxy-delta(9)-tetrahydrocannabinol, in Corpus Striatum (PMID 29408467)
- [Dronabinol affects lipid metabolic process] which results in increased abundance of 11-hydroxy-delta(9)-tetrahydrocannabinol, in Cerebellum (PMID 29408467)
- [Dronabinol affects lipid metabolic process] which results in increased abundance of 11-hydroxy-delta(9)-tetrahydrocannabinol, in Thalamus (PMID 29408467)
- [Dronabinol affects lipid metabolic process] which results in increased abundance of 11-hydroxy-delta(9)-tetrahydrocannabinol, in Cerebral Cortex (PMID 29408467)
- [Dronabinol affects lipid metabolic process] which results in increased abundance of 11-hydroxy-delta(9)-tetrahydrocannabinol, in Hypothalamus (PMID 29408467)
- [Dronabinol affects lipid metabolic process] which results in increased abundance of 11-hydroxy-delta(9)-tetrahydrocannabinol, in Mesencephalon (PMID 29408467)
- [Dronabinol affects lipid metabolic process] which results in increased abundance of 11-hydroxy-delta(9)-tetrahydrocannabinol, in Brain Stem (PMID 29408467)
